Ortholog: small acid-soluble spore protein C (minor alpha/beta-type SASP)
KEGG ortholog K06420
Symbol: sspC

Functional classification
KEGG Orthology (KO) > Not Included in Pathway or Brite > Unclassified: signaling and cellular processes > Cell growth

Genes in model organisms
Bacillus subtilis subsp. subtilis 168: sspC

References
Frenkiel-Krispin D et al. Structure of the DNA-SspC complex: implications for DNA packaging, protection, and repair in bacterial spores. J Bacteriol 186:3525-30 (2004) doi:10.1128/JB.186.11.3525-3530.2004
